Curated chemical-gene interactions, Comparative Toxicogenomics Database
Organism: Rattus norvegicus

The compound results in increased expression of mRNA:
- Gnat1, Hmgn5, Stc1, Steap4, Tlr8 (PMID 34185104)

The compound results in decreased expression of mRNA:
- Ankrd1, Ckmt2, Eef1a2, Myom1 (PMID 34185104)

Compound: platyphylline (MeSH C008937)
